L-valine biosynthesis in Helicobacter pylori (strain HPAG1)

Class: Amino-acid biosynthesis

Sub-pathway: L-valine from pyruvate
Step 2 of 4: Ketol-acid reductoisomerase (NADP(+)), gene ilvC (HPAG1_0334), UniProt Q1CUH1, EC 1.1.1.86
  (2R)-2,3-dihydroxy-3-methylbutanoate + NADP(+) = (2S)-2-acetolactate + NADPH + H(+) [RHEA:22068]
  (2R,3R)-2,3-dihydroxy-3-methylpentanoate + NADP(+) = (S)-2-ethyl-2-hydroxy-3-oxobutanoate + NADPH + H(+) [RHEA:13493]
  Cofactors: Mg(2+)
  Function: Involved in the biosynthesis of branched-chain amino acids (BCAA). Catalyzes an alkyl-migration followed by a ketol-acid reduction of (S)-2-acetolactate (S2AL) to yield (R)-2,3-dihydroxy-isovalerate. In the isomerase reaction, S2AL is rearranged via a Mg-dependent methyl migration to produce 3-hydroxy-3-methyl-2-ketobutyrate (HMKB). In the reductase reaction, this 2-ketoacid undergoes a metal-dependent reduction by NADPH to yield (R)-2,3-dihydroxy-isovalerate.
  Evidence for the pathway: by sequence model
